MNXR203440: reaction in the MetaNetX namespace

Reaction: 2-oxoglutarate (MNXM1368744) + H(+) (MNXM1) + dAMP (MNXM432) + O2 (MNXM735438) + chloride (MNXM735978) = CO2 (MNXM13) + 2'-Cl-dAMP (MNXM1411811) + succinate (MNXM25) + H2O (WATER)
Mass and charge balanced.
Compounds:
- 2-oxoglutarate (MNXM1368744; chebi:16810), C5H4O5, charge -2, SMILES O=C([O-])CCC(=O)C(=O)[O-]
- H(+) (MNXM1; mnx:PROTON), H, charge 1, SMILES [H+]
- dAMP (MNXM432; chebi:58245), C10H12N5O6P, charge -2, SMILES NC1=NC=NC2=C1N=CN2[C@H]1C[C@H](O)[C@@H](COP(=O)([O-])[O-])O1
- O2 (MNXM735438; chebi:15379), O2, charge 0, SMILES O=O
- chloride (MNXM735978; chebi:17996), Cl, charge -1, SMILES [Cl-]
- CO2 (MNXM13; chebi:16526), CO2, charge 0, SMILES O=C=O
- 2'-Cl-dAMP (MNXM1411811; chebi:231721), C10H11ClN5O6P, charge -2, SMILES NC1=NC=NC2=C1N=CN2[C@@H]1O[C@H](COP(=O)([O-])[O-])[C@@H](O)[C@H]1Cl
- succinate (MNXM25; chebi:30031), C4H4O4, charge -2, SMILES O=C([O-])CCC(=O)[O-]
- H2O (WATER; mnx:WATER), H2O, charge 0, SMILES [H]O[H]

The same reaction in each source database:
- Rhea 81831: dAMP + chloride + 2-oxoglutarate + O2 + H(+) = 2'-Cl-dAMP + succinate + CO2 + H2O
